Category: STrpC
Organism: Homo sapiens
Source: UniProt family, subfamily

Members (6):
- TRPC1, TRPC3, TRPC4, TRPC5, TRPC6, TRPC7